MNXR207264: reaction in the MetaNetX namespace

Reaction: hydrogencarbonate (MNXM1094693) [side 1] + leukotriene B4 (MNXM1368516) [side 2] + S-Glutathionyl-Ethacrynic-Acid (MNXM1372797) [side 1] = hydrogencarbonate (MNXM1094693) [side 2] + leukotriene B4 (MNXM1368516) [side 1] + S-Glutathionyl-Ethacrynic-Acid (MNXM1372797) [side 2]
Mass and charge balanced. Transport between compartments.
Compounds:
- hydrogencarbonate (MNXM1094693; chebi:17544), CHO3, charge -1, SMILES [H]OC(=O)[O-]
- leukotriene B4 (MNXM1368516; chebi:57461), C20H31O4, charge -1, SMILES CCCCC/C=C\C[C@@H](O)/C=C/C=C/C=C\[C@@H](O)CCCC(=O)[O-]
- S-Glutathionyl-Ethacrynic-Acid (MNXM1372797; vmhM:HC02201), C23H25Cl2N3O9S, charge -1, SMILES C=C(CC)C(=O)C1=C(Cl)C(Cl)=C(OCC(=O)SC[C@H](N=C([O-])CCC(N)C([O])=O)C(O)=NCC(=O)O)C=C1

The same reaction in each source database:
- VMH r2247: Bicarbonate [cytosol] + leukotriene B4(1-) [extracellular] + S-Glutathionyl-Ethacrynic-Acid [cytosol] => Bicarbonate [extracellular] + leukotriene B4(1-) [cytosol] + S-Glutathionyl-Ethacrynic-Acid [extracellular]
